Guanine nucleotide-binding protein alpha-beta-gamma

Organism: Homo sapiens

Reactions catalysed
5-hydroxytryptamine receptor 4 + Guanosine triphosphate => 5-hydroxytryptamine receptor 4 + Guanosine diphosphate + Guanine nucleotide-binding protein gamma-beta + Guanine nucleotide-binding protein alpha

Subunits
Guanine nucleotide-binding protein G(s) subunit alpha isoforms short (GNAS, UniProt P63092). Guanine nucleotide-binding proteins (G proteins) are involved as modulators or transducers in various transmembrane signaling systems. The G(s) protein is involved in hormonal regulation of adenylate cyclase:it activates the cyclase in response to beta-adrenergic stimuli
Guanine nucleotide-binding protein G(T) subunit gamma-T1 (GNGT1, UniProt P63211). Guanine nucleotide-binding proteins (G proteins) are involved as a modulator or transducer in various transmembrane signaling systems. The beta and gamma chains are required for the GTPase activity, for replacement of GDP by GTP, and for G protein-effector interaction.
Guanine nucleotide-binding protein G(I)/G(S)/G(T) subunit beta-1 (GNB1, UniProt P62873). Guanine nucleotide-binding proteins (G proteins) are involved as a modulator or transducer in various transmembrane signaling systems. The beta and gamma chains are required for the GTPase activity, for replacement of GDP by GTP, and for G protein-effector interaction.